BCL2L13 (BCL2-like 13 (apoptosis facilitator))
Signalling relations curated in SPIKE. Organism: Homo sapiens.

Interacts with: GABARAPL2 (IP) [PMID 16189514]